Caption: Simplified representation of “selfish” and “cooperative” energetic behaviors in lactic acid bacteria. The key characteristics of “selfish” and “cooperative” energetic behaviors are indicated. The dotted red line separates the metabolic reactions that confer a “selfish” or a “cooperative” behavior. In lactic acid bacteria (LAB), mono- or disaccharides are catabolized: (i) to pyruvate via glycolysis, with the production of ATP and NADH, or ii) trough the exose monophosphate pathway (EMP), the heterofermentative pathway. The yellow arrow shows the regeneration of NAD+ that occurs during heme-dependent respiration. In Lactococcus lactis and in other LAB, the excess pyruvate can be metabolized by pyruvate formate lyase (Pfl), pyruvate dehydrogenase (Pdh) giving a mixed-acid fermentation with production of acetate. Ygf is the operon involved in heme homeostasis, and cydA is the gene for the cytochrome bd oxidase subunit I as described for L. lactis (). Arrows show the metabolic fluxes.
Paper: Food environments select microorganisms based on selfish energetic behavior. Diego Mora, et al. Front Microbiol. 2013;4:348. PMC3837229, F1
Pathway figure: Simplified representation of “selfish” and “cooperative” energetic behaviors in lactic acid bacteria
